Pathway: peptidoglycan biosynthesis
Organism: Flavobacterium johnsoniae (strain ATCC 17061 / DSM 2064 / JCM 8514 / BCRC 14874 / CCUG 350202 / NBRC 14942 / NCIMB 11054 / UW101) (Cytophaga johnsonae)

Class: Cell wall biogenesis

Member: D-alanine--D-alanine ligase, gene ddl (Fjoh_2618), UniProt A5FGN3, EC 6.3.2.4
  2 D-alanine + ATP = D-alanyl-D-alanine + ADP + phosphate + H(+) [RHEA:11224]
  Cofactors: Mg(2+), Mn(2+)
  Location: Cytoplasm
  Evidence for the pathway: by sequence model
Member: Phospho-N-acetylmuramoyl-pentapeptide-transferase, gene mraY (Fjoh_1807), UniProt A5FIY0, EC 2.7.8.13
  UDP-N-acetyl-alpha-D-muramoyl-L-alanyl-gamma-D-glutamyl-meso-2,6-diaminopimeloyl-D-alanyl-D-alanine + di-trans,octa-cis-undecaprenyl phosphate = di-trans,octa-cis-undecaprenyl diphospho-N-acetyl-alpha-D-muramoyl-L-alanyl-D-glutamyl-meso-2,6-diaminopimeloyl-D-alanyl-D-alanine + UMP [RHEA:28386]
  Cofactors: Mg(2+)
  Location: Cell inner membrane; Multi-pass membrane protein
  Evidence for the pathway: by sequence model
Member: UDP-N-acetylenolpyruvoylglucosamine reductase, gene murB (Fjoh_0218), UniProt A5FNG4, EC 1.3.1.98
  UDP-N-acetyl-alpha-D-muramate + NADP(+) = UDP-N-acetyl-3-O-(1-carboxyvinyl)-alpha-D-glucosamine + NADPH + H(+) [RHEA:12248]
  Cofactors: FAD
  Location: Cytoplasm
  Function: Cell wall formation.
  Evidence for the pathway: by sequence model
Member: UDP-N-acetylmuramate--L-alanine ligase, gene murC (Fjoh_1811), UniProt A5FIY4, EC 6.3.2.8
  UDP-N-acetyl-alpha-D-muramate + L-alanine + ATP = UDP-N-acetyl-alpha-D-muramoyl-L-alanine + ADP + phosphate + H(+) [RHEA:23372]
  Location: Cytoplasm
  Evidence for the pathway: by sequence model
Member: UDP-N-acetylglucosamine--N-acetylmuramyl-(pentapeptide) pyrophosphoryl-undecaprenol N-acetylglucosamine transferase, gene murG (Fjoh_1810), UniProt A5FIY3, EC 2.4.1.227
  di-trans,octa-cis-undecaprenyl diphospho-N-acetyl-alpha-D-muramoyl-L-alanyl-D-glutamyl-meso-2,6-diaminopimeloyl-D-alanyl-D-alanine + UDP-N-acetyl-alpha-D-glucosamine = di-trans,octa-cis-undecaprenyl diphospho-[N-acetyl-alpha-D-glucosaminyl-(1->4)]-N-acetyl-alpha-D-muramoyl-L-alanyl-D-glutamyl-meso-2,6-diaminopimeloyl-D-alanyl-D-alanine + UDP + H(+) [RHEA:31227]
  Location: Cell inner membrane; Peripheral membrane protein; Cytoplasmic side
  Evidence for the pathway: by sequence model
